Reaction: H2O + Xanthurenic acid <-> 4-(2-Amino-3-hydroxyphenyl)-2,4-dioxobutanoate (SABIO-RK)